Organism: Polaromonas naphthalenivorans (strain CJ2)

Member: Acyl carrier protein, gene acpP (Pnap_3071), UniProt A1VRU2
  Location: Cytoplasm
  Function: Carrier of the growing fatty acid chain in fatty acid biosynthesis.
  Evidence for the pathway: by sequence model
Member: Beta-ketoacyl-[acyl-carrier-protein] synthase III, gene fabH (Pnap_3076), UniProt A1VRU7, EC 2.3.1.180
  malonyl-[ACP] + acetyl-CoA + H(+) = 3-oxobutanoyl-[ACP] + CO2 + CoA [RHEA:12080]
  Location: Cytoplasm
  Evidence for the pathway: by sequence model

Pathway: fatty acid biosynthesis (lipid metabolism) in Polaromonas naphthalenivorans (strain CJ2).
